Reaction: S-Adenosyl-L-methionine + Precorrin 3B <-> S-Adenosyl-L-homocysteine + Precorrin 4 (SABIO-RK)